This has evolved into a long digression from the original purpose of documenting the modulation of the "Phosphocarrier protein of PTS system" (= HPr) phosphorylation/dephosphorylation and its role in modulating gene expression.

Mijakovic, I., Poncet, S., Galinier, A., Monedero, V., Fieulaine, S., Janin, J., Nessler, S., Marquez, J. A., Scheffzek, K., Hasenbein, S., Hengstenberg, W., and Deutscher, J. 2002..Pyrophosphate-producing protein dephosphorylation by HPr kinase/phosphorylase: a relic of early life? Proc. Natl. Acad. Sci. USA 99: 13442-7.


Variant codes:
-1 -- Not present
1 -- All 3 key components identified
9 -- Incomplete system


Ser46-Phosphocarrier protein of PTS system
|
| ATP
|/
| HPr kinase/phosphorylase (EC 2.7.1.-) (EC 2.7.4.-)
|\
| ADP
v
P-Ser46-Phosphocarrier protein of PTS system
^
| Phosphate
|/
| HPr kinase/phosphorylase (EC 2.7.1.-) (EC 2.7.4.-)
|\
| Ser46-Phosphocarrier protein of PTS system
v
Pyrophosphate
|
| H2O
|/
| Inorganic pyrophospatase PpaX
|
v
2 Phosphate


P-Ser46-Phosphocarrier protein of PTS system
^
| Catabolite control protein A (CcpA) (inactive)
|/
|
v
P-Ser46-Phosphocarrier protein of PTS system -- Catabolite control protein A (active repressor)

In addition to acting as a corepressor, P-Ser46-Phosphocarrier protein of PTS system is 500 times less efficient in being phosphorylated by on His15 by PEP. Thus, the Ser phosphorylation inhibits PTS uptake systems. There is also evidence that the phosphorylated molecule directly inhibits some non-PTS uptake systems.




Phosphocarrier protein of PTS system (PtsH)
|
| Phosphoenolpyruvate
|/
| Phosphoenolpyruvate-protein phosphotransferase of PTS system (EC 2.7.3.9) (PtsI)
|\
| Pyruvate
|
Phosphocarrier protein of PTS system-His15-PO4


Nitrogen related system:

Rabus, R., Reizer, J., Paulsen, I., and Saier, M. H., Jr. 1999. Enzyme I(Ntr) from Escherichia coli. A novel enzyme of the phosphoenolpyruvate-dependent phosphotransferase system exhibiting strict specificity for its phosphoryl acceptor, NPr. J. Biol. Chem. 274: 26185-26191.

Phosphocarrier protein, nitrogen regulation associated (PtsO)
|
| Phosphoenolpyruvate
|/
| Phosphoenolpyruvate-protein phosphotransferase, nitrogen regulation associated (PtsP)
|\
| Pyruvate
|
Phosphocarrier protein nitrogen regulation associated-His15-PO4


HPr and NPr need to be sorted out.###############################
LITERATURE

These are the curators' notes on the SEED subsystem HPr catabolite repression system.